# Piroheptine hydrochloride (JAN)
KEGG drug D01231
Also called: Trimol (TN)

Properties
Formula: C22H25N. HCl
Exact mass: 339.1754
Mol weight: 339.9015

Efficacy
Antiparkinsonian, Muscarinic acetylcholine receptor antagonist

Pathways of the targets
Neuroactive ligand-receptor interaction (hsa04080)
Cholinergic synapse (hsa04725)

Class
Neuropsychiatric agent
DG01491  Muscarinic cholinergic receptor antagonist
DG01745  Anticholinergic antiparkinson agent
DG01967  Antiparkinson agent

Classification
Therapeutic category of drugs in Japan > 1  Agents affecting nervous system and sensory organs > 11  Agents affecting central nervous system > 116  Antiparkinsonian agents > 1169  Others
Drug groups > Neuropsychiatric agent > DG01491  Muscarinic cholinergic receptor antagonist > DG01745  Anticholinergic antiparkinson agent > DG01272  Piroheptine
Drug groups > Neuropsychiatric agent > DG01967  Antiparkinson agent > DG01272  Piroheptine
Drug classes > Neuropsychiatric agent > DG01967  Antiparkinson agent
Target-based classification of drugs > G Protein-coupled receptors > Rhodopsin family > Acetylcholine (muscarinic) > CHRM

Comment
Therapeutic category: 1169
Chemical structure group: DG01272
Product (DG01272): D01231<JP>

Cross-references
CAS: 16378-22-6
PubChem: 7848294
ChEBI: 32018
LigandBox: D01231
NIKKAJI: J327.463B
